colupulone and cohumulone biosynthesis

Organisms with evidence: Humulus lupulus
Source: PlantCyc 17.0

Steps:
1. H+ + malonyl-CoA + isobutanoyl-CoA => phlorisobutanophenone + CO2 + coenzyme A (EC 2.3.1.156; RXN-7805)
   enzyme: isobutyrophenone synthase [Hypericum calycinum], gene not recorded; located in cytoplasm; evidence: PMID 15652570. Note: Isobutyrophenone synthase enzyme activity was detected in Cell free extracts from H.calycinum cell cultures incubated with isobutyryl-CoA and malonyl-CoA resulted in the formation of phlorisobutyrophenone. The enzymatic product was identified by HPLC and GC-MS. This enzyme catalyzes the skeleton of hyperforin by a condenzation reaction of one molecule of isobutyryl-CoA with 3 molecules of malonyl-CoA to the product phlorisobutyrophenone.
   enzyme: phlorisobutyrophenone synthase [Humulus lupulus], gene not recorded; evidence: PMID 10336650, 11272819, 15170123. Note: An enzyme was isolated from the glands of hop (Humulus lupulus) inflorescences and cones. This enzyme was purified to homogeneity and shown to catalyze the formation of phlorisovalerophenone and phlorisobutyrophenone from the condensation of malonyl-CoA with isovaleryl-CoA and isobutyryl-CoA, respectively. Although the enzyme can use both substrates as starter molecules, it does show a preference for isovaleryl-CoA. A more recent study also showed that the condensation of malonyl-CoA with isovaleryl-CoA also led to the formation of 6-isobutyl-4-hydroxy-2-pyrone, and 6-(4-methyl-2-oxopentyl)-4-hydroxy-2-pyrone. Additionally, when p-coumaryl-CoA is used as start substrate instead of isovaleryl-CoA, the enzyme was also shown to produce 4-coumaroyltriacetate lactone. Although the initial study describing the enzyme did provide a partial protein sequence, it is only in a later study that the gene encoding the enzyme was isolated. The enzyme appears to be formed of a homodimer.
2. phlorisobutanophenone + prenyl pyrophosphate => 4-prenylphlorisobutyrophenone + pyrophosphate (EC 2.5.1.136; RXN-7812)
   enzyme: phlorisobutyrophenone dimethylallyltransferase [Hypericum perforatum], gene not recorded; activated by Fe2+; evidence: PMID 15649510. Note: Prenyltransferase activty was detected in cell cultures of Hypericum calycinum, this enzyme is the one that catalyzes the first prenylation step in hyperforin biosynthesis. The enzyme is soluble and dependent on divalent cation, particularly Fe2+. DMAPP was the preferred prenyl donor and the acceptor being phlorisobutyrophenone, the formation of hyperforins was preceded by increase in dimethylallyltransferase activtity and the specific acivity maximum being 3.6 ukat/ks of protein.
   enzyme: prenyltransferase [Humulus lupulus], encoded by PT1L. Note: Using protein extracts from Humulus lupulus flowers and cones, the sequential prenylation of phlorisobutanophenone was demonstrated. This compound is first prenylation to form 4-prenylphlorisobutyrophenone which is further prenylated to produce deoxycohumulone. To this day, it remains uncertain whether the two sequential prenylation reactions are catalyzed by a single or two different prenyltransferases. Interestingly, compared to other prenyltransferases, hop prenyltransferases are soluble rather than microsomal. Using protein extracts from Humulus lupulus flowers and cones, the sequential prenylation of phlorisovalerophenone was demonstrated. This compound is first prenylation to form 4-prenylphlorisovalerophenone which is further prenylated to produce deoxyhumulone. To this day, it remains uncertain whether the two sequential prenylation reactions are catalyzed by a single or two different prenyltransferases. Interestingly, compared to other prenyltransferases, hop prenyltransferases are soluble rather than microsomal.
3. 4-prenylphlorisobutyrophenone + prenyl pyrophosphate => deoxycohumulone + pyrophosphate (EC 2.5.1.137; RXN-7813)
   enzyme: prenyltransferase [Humulus lupulus], encoded by PT2. Note: Using protein extracts from Humulus lupulus flowers and cones, the sequential prenylation of phlorisovalerophenone was demonstrated. This compound is first prenylation to form 4-prenylphlorisovalerophenone which is further prenylated to produce deoxyhumulone. To this day, it remains uncertain whether the two sequential prenylation reactions are catalyzed by a single or two different prenyltransferases. Interestingly, compared to other prenyltransferases, hop prenyltransferases are soluble rather than microsomal. Using protein extracts from Humulus lupulus flowers and cones, the sequential prenylation of phlorisobutanophenone was demonstrated. This compound is first prenylation to form 4-prenylphlorisobutyrophenone which is further prenylated to produce deoxycohumulone. To this day, it remains uncertain whether the two sequential prenylation reactions are catalyzed by a single or two different prenyltransferases. Interestingly, compared to other prenyltransferases, hop prenyltransferases are soluble rather than microsomal.
4. prenyl pyrophosphate + deoxycohumulone => pyrophosphate + colupulone (EC 2.5.1.137; RXN-18449)
   enzyme: deoxycohumulone 6-prenyltransferase [Humulus lupulus], encoded by PT2. Note: Using protein extracts from Humulus lupulus flowers and cones, the sequential prenylation of phlorisovalerophenone was demonstrated. This compound is first prenylation to form 4-prenylphlorisovalerophenone which is further prenylated to produce deoxyhumulone. To this day, it remains uncertain whether the two sequential prenylation reactions are catalyzed by a single or two different prenyltransferases. Interestingly, compared to other prenyltransferases, hop prenyltransferases are soluble rather than microsomal. Using protein extracts from Humulus lupulus flowers and cones, the sequential prenylation of phlorisobutanophenone was demonstrated. This compound is first prenylation to form 4-prenylphlorisobutyrophenone which is further prenylated to produce deoxycohumulone. To this day, it remains uncertain whether the two sequential prenylation reactions are catalyzed by a single or two different prenyltransferases. Interestingly, compared to other prenyltransferases, hop prenyltransferases are soluble rather than microsomal.
5. deoxycohumulone + dioxygen + a reduced two electron carrier => cohumulone + H2O + an oxidized electron carrier (EC 1.14.99; RXN-7809)
   enzyme: deoxycohumulone hydroxylase [Humulus lupulus], gene not recorded. Note: This protein has not been purified. In fact, the exact nature of the 'factor' allowing for the conversion of deoxyhumulone into humulone has not been irrevocably established but several characteristics suggest it is a protein (e.g. loss of activity after prolonged storage and heating, solubilization in protein fraction after size exclusion, optimum at 25-30 degree C and pH 7 ).
   follows step 3
6. ATP + isobutanoate + coenzyme A => pyrophosphate + AMP + isobutanoyl-CoA (EC 6.2.1.1; RXN-18447)
   enzyme: isobutanoate--CoA ligase [Humulus lupulus], encoded by CCL4; evidence: PMID 23300257. Note: Branched short-chain acyl-CoAs (isobutanoyl-CoA, 2-methylbutanoyl-CoA and isovaleryl-CoA), derived from the degradation of branched-chain amino acids, are essential building blocks for the biosynthesis of bitter acids in the glandular trichomes of hops. The CCL4 gene encodes a carboxyl CoA ligase that specifically utilizes isobutanoate and 2-methylbutanoate. It is expressed strongly in glandular trichomes and localized to the cytoplasm. Over-expression of the gene with the VPS gene (encoding 2-acylphloroglucinol synthase) in yeast in the presence of isobutanoate and 2-methylbutanoate led to significant production of the acylphloroglucinols phlorisobutanophenone and phlormethylbutanophenone, respectively, both of which are direct precursors for bitter acid biosynthesis.

Genes (3): PT1L, PT2, CCL4

Identifier: PWY-5133
Pathway class: Terpenophenolic Biosynthesis
Part of: superpathway of bitter acids biosynthesis
Linked pathways: malonyl-CoA -> fatty acid biosynthesis initiation (type II)
Expected taxonomic range: Cannabaceae
References: PMID 10336650, 15953717, 10406953

Summary:
General Information: The ripe cones of the hop (Humulus lupulus) plant are covered with glandular hairs containing a mixture of essential oil and bitter acids. These compounds are important, not only for the beer brewing industry by contributing to the final aroma and taste of beer, but also for their antimicrobial, antifungal and antifeedant activities. The bitter acids consist of the so-called α- and β-acids. The former group is of particular importance for the brewing industry as they are transformed into iso-α-acids, such as iso-humulone and iso-cohumulone, during the brewing process, which are involved in the bitter taste of beer [PMID 15953717]. The pathway described here shows the biosynthesis of cohumulone, an α-acid. The first step of the pathway, leading to the formation of the phloroglucinol derivative: phlorisobutyrophenone, from the condensation of malonyl-CoA with isobutyryl-CoA has been shown to be catalyzed by a chalcone synthase-like enzyme (see phlorisobutyrophenone synthase / phlorisovalerophenone synthase). For the remaining steps of the pathway enzymatic activities in protein extracts from inflorescences and cones of hop plants have been shown to exist but no enzyme have to date been characterized. The prenyl moieties of humulone are derived from DMAPP. It has been shown that this DMAPP predominantly originates from the methylerythritol phosphate pathway I, although a small fraction was derived from the mevalonate pathway I (eukaryotes and bacteria) [PMID 10406953]. Although this has not been assessed for the biosynthesis of cohumulone, the origin of the prenyl moieties of this compound are likely to be the same as that of humulone (see lupulone and humulone biosynthesis).
